Pathway figure: Impact of the COVID‐19 pandemic on urological cancers: The surgical experience of two cancer hubs in London and Milan
Paper: Impact of the COVID‐19 pandemic on urological cancers: The surgical experience of two cancer hubs in London and Milan. Maria J. Monroy‐Iglesias, et al. BJUI Compass. 2022 Jul;3(4):277-286. PMC9231679, F1

Caption: (A) Flow chart of pre‐operative COVID‐19 ‘green’ pathway followed by the European Institute of Oncology (IEO). (B) Flow chart of pre‐operative COVID‐19 ‘green’ pathway followed by South East London Cancer Alliance (SELCA)
